Lipoyl-carrier protein E2
KEGG compound C22158
Also called: [Lipoyl-carrier protein E2]-L-lysine; [E2 protein]-L-lysine

[Properties]
* Formula: NH2R

[Reactions]
* [Glycine cleavage system H]-N6-octanoyl-L-lysine + Lipoyl-carrier protein E2 <=> Glycine cleavage system H + [Lipoyl-carrier protein E2]-N6-octanoyl-L-lysine (R12425)
* Lipoylprotein + Lipoyl-carrier protein E2 <=> Glycine cleavage system H + Enzyme N6-(lipoyl)lysine (R12426, EC 2.3.1.200)
* Octanoyl-[acp] + Lipoyl-carrier protein E2 <=> [Lipoyl-carrier protein E2]-N6-octanoyl-L-lysine + Acyl-carrier protein (R12427, EC 2.3.1.181)
* ATP + Octanoic acid + Lipoyl-carrier protein E2 <=> [Lipoyl-carrier protein E2]-N6-octanoyl-L-lysine + AMP + Diphosphate (R12429, EC 6.3.1.20)
* Octanoyl-CoA + Lipoyl-carrier protein E2 <=> [Lipoyl-carrier protein E2]-N6-octanoyl-L-lysine + CoA (R12431, EC 2.3.1.-)
* Dihydrolipoylprotein + Lipoyl-carrier protein E2 <=> Glycine cleavage system H + Enzyme N6-(dihydrolipoyl)lysine (R12432, EC 2.3.1.204)
* Dihydrolipoyl-AMP + Lipoyl-carrier protein E2 <=> Enzyme N6-(lipoyl)lysine + AMP + 2 H+ (R12435)
* ATP + (R)-Lipoate + Lipoyl-carrier protein E2 <=> Enzyme N6-(lipoyl)lysine + AMP + Diphosphate (R12449, EC 6.3.1.20)
* Lipoyl-AMP + Lipoyl-carrier protein E2 <=> Enzyme N6-(lipoyl)lysine + AMP (R12450)

[Comment]
* Generic compound in reaction hierarchy

[Cross-references]
* PubChem: 405226349
